acylsucrose biosynthesis (Solanum habrochaites)

Organisms with evidence: Solanum lycopersicum, Solanum pennellii
Source: MetaCyc

Reactions in order:
1. 4-(3-methylbutanoyl)sucrose + 2-methylbutanoyl-CoA => 3-(2-methylbutanoyl)-4-(3-methylbutanoyl)sucrose + coenzyme A (EC 2.3.1.-; RXN18C3-31)
   enzyme: sucrose 4-isovalerate-3-O-2-methyl-butyryltransferase, gene not recorded (protein sucrose 4-isovalerate-3-O-acyltransferase)
   enzyme: sucrose-4-isovalerate-3-(2-methylbutanoyl)transferase [Solanum lycopersicum], encoded by ASAT2
   enzyme: sucrose-4-isovalerate-3-(2-methylbutanoyl)transferase [Solanum pennellii], encoded by ASAT2
2. 3-(2-methylbutanoyl)-4-(3-methylbutanoyl)sucrose + lauroyl-CoA => 3'-dodecanoyl-3-(2-methylbutanoyl)-4-(3-methylbutanoyl)sucrose + coenzyme A (EC 2.3.1.-; RXN18C3-44)
   enzyme: sucrose 3-(2-methyl)butyryl-4-isovaleroyl-3'-lauroyltransferase, encoded by ASAT3-F (A0A0B5J056), ASAT3-F (A0A0B5J4M4); inhibited by lauroyl-CoA
3. 3'-dodecanoyl-3-(2-methylbutanoyl)-4-(3-methylbutanoyl)sucrose + acetyl-CoA => 2-acetyl-3'-dodecanoyl-3-(2-methylbutanoyl)-4-(3-methylbutanoyl)sucrose + coenzyme A (EC 2.3.1.-; RXN18C3-45)
   enzyme: sucrose 3-(2-methyl)butyryl-4-isovaleroyl-3'-lauroyl-2-acetyltransferase, encoded by ASAT4 (K4HRC8), ASAT4 (K4HRU2), ASAT4 (K4HUP3)
4. 3-(2-methylbutanoyl)-4-(3-methylbutanoyl)sucrose + isovaleryl-CoA => 3-(2-methylbutanoyl)-3',4-di(3-methylbutanoyl)sucrose + coenzyme A (EC 2.3.1.-; RXN18C3-34)
   enzyme: sucrose 3-(2-methyl)butyryl-4-isovaleroyl-3'-isovaleroyltransferase [Solanum lycopersicum], encoded by ASAT3 (Solyc11g067270.1)
   enzyme: sucrose 3-(2-methyl)butyryl-4-isovaleroyl-3'-isovaleroyltransferase, encoded by ASAT3-P (A0A0B5J4N5), ASAT3-F (A0A0B5J4M4), ASAT3-P (A0A0B5JC22), ASAT3-F (A0A0B5J050)
   enzyme: sucrose 3-(2-methyl)butyryl-4-isovaleroyl-3'-isovaleroyltransferase, encoded by ASAT3-F (A0A0B5J056); inhibited by isovaleryl-CoA
   follows step 1
5. 3-(2-methylbutanoyl)-3',4-di(3-methylbutanoyl)sucrose + isovaleryl-CoA => 3-(2-methylbutanoyl)-1',3',4-tri(isovaleryl)sucrose + coenzyme A (EC 2.3.1.-; RXN18C3-46)
   enzyme: sucrose 3-(2-methyl)butyryl-4-isovaleroyl-3'-isovaleroyl-6'-isovaleroyltransferase, encoded by ASAT3-P (A0A0B5JC22), ASAT3-P (A0A0B5J4N5)
6. 4-(3-methylbutanoyl)sucrose + isovaleryl-CoA => 2,4-di(3-methylbutanoyl)sucrose + coenzyme A (EC 2.3.1.-; RXN18C3-42)
   enzyme: sucrose 4-isovaleroyl-2-isovaleroyltransferase, encoded by ASAT3-P (A0A0B5JFG0), ASAT3-P (A0A0B5JC22), ASAT3-P (A0A0B5J4M7), ASAT3-P (A0A0B5J4N5)
   enzyme: sucrose 4-isovaleroyl-2-O-isovaleroyltransferase [Solanum pennellii], encoded by ASAT3 (A0A0B5J045)

Genes (5): ASAT2, ASAT3-F, ASAT4, ASAT3, ASAT3-P

Identifier: PWY18C3-16
Pathway class: Acylsugar biosynthesis
Part of: superpathway of acylsucrose biosynthesis (wild tomato)
Linked pathways: 4-(3-methylbutanoyl)sucrose -> acylsucrose biosynthesis (Solanum pennellii)
Expected taxonomic range: Solanaceae
Expected taxonomic range: Solanaceae
